2-amino-4-phosphonobutanoate (cpd23493) in ModelSEED biochemistry

formula C4H9NO5P, charge -1, mass 183.0; SMILES [NH3+]C(CCP(=O)([O-])O)C(=O)[O-]; InChIKey DDOQBQRIEWHWBT-UHFFFAOYSA-M

Synonyms: 2-amino-4-phosphonobutanoic acid; 2-amino-4-phosphonobutyric acid; L-2-amino-4-phosphonobutyrate

MetaCyc CPD-12608

Formed in:
- H+ + 2-Oxo-4-phosphonobutanoate + Aminated-Amine-Donors <=> 2-amino-4-phosphonobutanoate + Deaminated-Amine-Donors (rxn44783)
Consumed in:
- CTP + H+ + 2-amino-4-phosphonobutanoate <=> CO2 + PPi + CMP-5'-3-(aminopropyl)phosphonate (rxn47210)